MNXR201565: reaction in the MetaNetX namespace

Reaction: 2 Na(+) (MNXM27) [side 1] + 17beta-estradiol 17-sulfate (MNXM819805) [side 1] = 2 Na(+) (MNXM27) [side 2] + 17beta-estradiol 17-sulfate (MNXM819805) [side 2]
Mass and charge balanced. Transport between compartments.

The same reaction in each source database:
- Rhea 71359: 17beta-estradiol 17-sulfate(out) + 2 Na(+)(out) = 17beta-estradiol 17-sulfate(in) + 2 Na(+)(in)
